Sildenafil treatment
Homo sapiens pathway, WikiPathways WP5294
Classified as: impotence; hypertension; pulmonary hypertension; mitochondrial disease pathway

Pathway depicting the effect of sildenafil treatment. Related treatment options that target components of the same pathway are included. Developed in collaboration with Werner Koopman, Alessandro Prigione, Nael Nadif Kasri, and Peter-Bram 't Hoen.

Steps of the pathway (the order is not curated; it follows the arrows of the diagram):
1. PDE4 inhibitors inhibits (PDE4A, PDE4D, PDE4C, PDE4B) (ChEBI CHEBI:68844)
2. (PDE4A, PDE4D, PDE4C, PDE4B) catalyses AMP (BRENDA 3.1.4.53; The family of PDE4s (cAMP-specific 3',5'-cyclic phosphodiesterases) hydrolyse cAMP into AMP.; PMID 2160582, 11566027)
3. (PDE4A, PDE4D, PDE4C, PDE4B) stimulates (NOS1, NOS3, NOS2) (PMID 20590592, 1378832)
4. (NOS1, NOS3, NOS2) is converted to Nitric oxide (BRENDA 1.14.13.39; The family of nitric oxide synthases produce nitric oxide (NO) from L-argine, oxigen and NAPDH [PMID:1722402,PMID:1662386].; PMID 1722402, 1662386)
5. (NOS1, NOS3, NOS2) leads to GAPDH (IntAct EBI-10091848)
6. Nitric oxide stimulates [NO-signaling]
7. Nitric oxide binds sGC (GUCY1A2, GUCY1B2, GUCY1A1, GUCY1B1) (Reactome R-HSA-392154; Soluble guanylyl cyclases (sGC) are activated by nitric oxide (NO) [PMID:9742212].; PMID 9742212)
8. sGC (GUCY1A2, GUCY1B2, GUCY1A1, GUCY1B1) + GTP stimulates cGMP (BRENDA 4.6.1.2; sGCs catalyze the conversion of GTP into GMP.; PMID 1352257)
9. sGC (GUCY1A2, GUCY1B2, GUCY1A1, GUCY1B1) leads to PRKG1 (Reactome R-HSA-392154; PMID 12814915, 10544210, 10216224)
10. cGMP is converted to GMP (catalysed by PDE5 (PDE5A); BRENDA 3.1.4.35; cGMP is converted into GMP through hydrolysis by PDE5 [PMID:7870041].; PMID 7870041, 9714779, 15213306)
11. cGMP leads to [Smooth muscle relaxation] (Reactome R-HSA-418457; An increase in cGMP leads to smooth muscle relaxation and therefore relieve the symptoms of erectile disfunction [PMID:2545495,PMID:8813924].; PMID 8813924, 2545495)
12. cGMP inhibits PPARGC1A (PMID 16891621)
13. cGMP leads to PRKG1 (BRENDA 2.7.11.12; PMID 1653962, 7517198)
14. PPARGC1A -> NRF1 [nucleus] (transcription/translation) (WikiPathways WP3331; Transcriptional coactivator; PMID 12525853, 21595933)
15. NRF1 [nucleus] -> TFAM [nucleus] (transcription/translation) (WikiPathways WP3331; PMID 8108407)
16. TFAM [nucleus] leads to [OXPHOS capacity] [mitochondria] (WikiPathways WP3331)
17. [OXPHOS capacity] [mitochondria] leads to [Calcium homeostasis] [mitochondria] (PMID 32366037, 35326440)
18. [Calcium homeostasis] [mitochondria] leads to [Neurogenesis]
19. [Calcium homeostasis] [mitochondria] leads to [Mitochondrial membrane potential] [mitochondria] (PMID 24161927)
20. [Calcium homeostasis] [mitochondria] leads to [OXPHOS capacity] [mitochondria]
21. [Neurogenesis] leads to [Synaptic transmission]
22. [Synaptic transmission] leads to [Neurogenesis]
23. [Mitochondrial membrane potential] [mitochondria] leads to [Calcium homeostasis] [mitochondria]
24. PRKG1 + [PI3K cascade] leads to (AKT1, AKT2, AKT3) (Reactome R-HSA-1257604)
25. PRKG1 leads to [Neurogenesis] (with [MAPK pathway])
26. (AKT1, AKT2, AKT3) leads to PPARGC1A (Reactome R-HSA-04151)
27. (AKT1, AKT2, AKT3) leads to [Neurogenesis] (Reactome R-HSA-157118; Negative regulation of neuronal death [GO:1901215]; Regulation of neuron projection development [GO:0010975]; PMID 9356924, 10725240)
28. (AKT1, AKT2, AKT3) leads to [Mitochondrial membrane potential] [mitochondria] (Reactome R-HSA-04151; The family of AKT proteins stabalize mitochondrial membrane potential through TCL1A [uniprot:P56279] and TCL1B [unirprot:O95988]. [PMID:10983986,PMID:11839817]; PMID 11839817, 10983986)
29. GAPDH stimulates (AKT1, AKT2, AKT3) (IntAct EBI-7982916; GAPDH can bind AKT to limit dephosphorylation, prolonging AKT activity and therefor increase mitochondrial membrane potential stabilization [PMID:23645209].; PMID 23645209)
30. Sildenafil inhibits PDE5 (PDE5A) (DrugBank DB00203)
31. PDE5 (PDE5A) stimulates (NOS1, NOS3, NOS2) (PMID 15576651)
32. PRKN leads to ZNF746 (IntAct EBI-3862570; PMID 21376232)
33. ZNF746 inhibits PPARGC1A (IntAct EBI-3989372; Repressed transcription of PGC-1-alpha (PPARGC1A), thereby playing a role in regulation of neuron death [PMID:21376232]; PMID 21376232)
34. Tideglusib inhibits GSK3B (DrugBank DB12129; Glycogen synthase kinase 3beta (GSK3beta) tideglusib (NP031112) has anti-inflammatory and neuroprotective properties [PMID:17522320].; PMID 17522320)
35. GSK3B leads to PPARGC1A (PMID 18198341)
36. GAPDH inhibitors inhibits GAPDH (ChEBI CHEBI:70817)

Gene products (23): AKT1, TFAM, PRKG1, PRKN, AKT2, ZNF746, NRF1, GUCY1A2, GAPDH, PDE5A, PDE4A, PDE4D, GSK3B, PPARGC1A, PDE4C, NOS1, PDE4B, GUCY1B2, GUCY1A1, GUCY1B1, AKT3, NOS3, NOS2

Small molecules: cGMP (CHEBI:16356), Nitric oxide (CHEBI:16480), AMP (CHEBI:16027), GTP (CHEBI:37565), GAPDH inhibitors (CHEBI:70817), GMP (CHEBI:17345), Tideglusib (CHEBI:147398), Sildenafil (CHEBI:9139), PDE4 inhibitors (CHEBI:68844)

Linked pathways: Mitochondrial biogenesis; PI3K cascade; Smooth muscle relaxation; NO-signaling; MAPK pathway; Mitochondrial membrane potential; Calcium homeostasis; OXPHOS capacity; Neurogenesis; Synaptic transmission
Diagram labels: Nucleus; Mitochondria
Notes on components:
- [PI3K cascade]: AKT is activated through phosphorylation upon recruitement to the cell membrane
- PDE5 (PDE5A): Inhibition of cGMP degradation by PDE5 increases cGMP availability [PMID:9714779].
- PPARGC1A: Alternative name is PGC1A [uniprot:Q9UBK2]
- GUCY1A1: Also known as GUCY1A3 [uniprot:Q02108].
- GUCY1B1: Also known as GUCY1B3 [uniprot:Q02153].
- NOS3: NOS3 is implicated in vascular smooth muscle relaxation through cGMP [PMID:1378832,PMID:20590592].
References:
- Goffart S et al. (2003) Regulation and co-ordination of nuclear gene expression during mitochondrial biogenesis. Exp Physiol. PMID 12525853
- Furchgott RF et al. (1989) Endothelium-derived relaxing and contracting factors. FASEB J. PMID 2545495
- Boolell M et al. . PMID 8813924
- Loughney K et al. (1998) Isolation and characterization of cDNAs encoding PDE5A, a human cGMP-binding, cGMP-specific 3',5'-cyclic nucleotide phosphodiesterase. Gene. PMID 9714779
- Rivero-Vilches FJ et al. (2003) Differential relaxing responses to particulate or soluble guanylyl cyclase activation on endothelial cells: a mechanism dependent on PKG-I alpha activation by NO/cGMP. Am J Physiol Cell Physiol. PMID 12814915
- Olson BL et al. (2008) SCFCdc4 acts antagonistically to the PGC-1alpha transcriptional coactivator by targeting it for ubiquitin-mediated proteolysis. Genes Dev. PMID 18198341
- Zembowicz A et al. (1991) Nitric oxide and another potent vasodilator are formed from NG-hydroxy-L-arginine by cultured endothelial cells. Proc Natl Acad Sci U S A. PMID 1662386
- Blount MA et al. (2004) Binding of tritiated sildenafil, tadalafil, or vardenafil to the phosphodiesterase-5 catalytic site displays potency, specificity, heterogeneity, and cGMP stimulation. Mol Pharmacol. PMID 15213306
- Owada Y et al. (1997) Expression of mRNA for Akt, serine-threonine protein kinase, in the brain during development and its transient enhancement following axotomy of hypoglossal nerve. J Mol Neurosci. PMID 9356924
- Chung HH et al. . PMID 20590592
- Luna-Medina R et al. (2007) NP031112, a thiadiazolidinone compound, prevents inflammation and neurodegeneration under excitotoxic conditions: potential therapeutic role in brain disorders. J Neurosci. PMID 17522320
- Janssens SP et al. . PMID 1378832
- Sporbert A et al. (1999) Phosphorylation of vasodilator-stimulated phosphoprotein: a consequence of nitric oxide- and cGMP-mediated signal transduction in brain capillary endothelial cells and astrocytes. Brain Res Mol Brain Res. PMID 10216224
- Zabel U et al. (1998) Human soluble guanylate cyclase: functional expression and revised isoenzyme family. Biochem J. PMID 9742212
- Taherzadeh-Fard E et al. (2011) PGC-1alpha downstream transcription factors NRF-1 and TFAM are genetic modifiers of Huntington disease. Mol Neurodegener. PMID 21595933
- Takimoto E et al. (2005) cGMP catabolism by phosphodiesterase 5A regulates cardiac adrenergic stimulation by NOS3-dependent mechanism. Circ Res. PMID 15576651
- Giuili G et al. (1992) Molecular cloning of the cDNAs coding for the two subunits of soluble guanylyl cyclase from human brain. FEBS Lett. PMID 1352257
- Shin JH et al. . PMID 21376232
- Laine J et al. (2000) The protooncogene TCL1 is an Akt kinase coactivator. Mol Cell. PMID 10983986
- Borniquel S et al. (2006) Nitric oxide regulates mitochondrial oxidative stress protection via the transcriptional coactivator PGC-1alpha. FASEB J. PMID 16891621
- Hartell NA (1994) cGMP acts within cerebellar Purkinje cells toproduce long term depression via mechanisms involving PKC and PKG. Neuroreport. PMID 7517198
- Stevic N et al. (2022) Cooling Uncouples Differentially ROS Production from Respiration and Ca2+Homeostasis Dynamic in Brain and Heart Mitochondria. Cells. PMID 35326440
- Jacquin MA et al. (2013) GAPDH binds to active Akt, leading to Bcl-xL increase and escape from caspase-independent cell death. Cell Death Differ. PMID 23645209
- Zhan X et al. (1999) Immunohistochemical evidence for the NO cGMP signaling pathway in respiratory ciliated epithelia of rat. J Histochem Cytochem. PMID 10544210
- Schmidt HH et al. (1991) Purification and characterization of a human NO synthase. Biochem Biophys Res Commun. PMID 1722402
- Livi GP et al. (1990) Cloning and expression of cDNA for a human low-Km, rolipram-sensitive cyclic AMP phosphodiesterase. Mol Cell Biol. PMID 2160582
- Boolell M et al. (1996) Sildenafil: an orally active type 5 cyclic GMP-specific phosphodiesteraseinhibitor for the treatment of penile erectile dysfunction. Int J Impot Res. PMID 8858389
- Kunstle G et al. (2002) Identification of Akt association and oligomerization domains of the Akt kinase coactivator TCL1. Mol Cell Biol. PMID 11839817
- Beltman J et al. . PMID 7870041
- Galera-Monge T et al. . PMID 32366037
- Diaz B et al. (2000) In vivo regulation of cell death by embryonic (pro)insulin and the insulin receptor during early retinal neurogenesis. Development. PMID 10725240
- Lario PI et al. (2001) Purification and characterization of the human PDE4A catalytic domain (PDE4A330-723) expressed in Sf9 cells. Arch Biochem Biophys. PMID 11566027
- Scott JD (1991) Cyclic nucleotide-dependent protein kinases. Pharmacol Ther. PMID 1653962
- Bird MJ et al. (2014) Modelling biochemical features of mitochondrial neuropathology. Biochim Biophys Acta. PMID 24161927
- Virbasius JV et al. (1994) Activation of the human mitochondrial transcription factor A gene by nuclear respiratory factors: a potential regulatory link between nuclear and mitochondrial gene expression in organelle biogenesis. Proc Natl Acad Sci U S A. PMID 8108407
- Cohen MM Jr . PMID 24039187